Enzyme: hyaluronoglucuronidase
EC 3.2.1.36
Class: Hydrolases > Glycosylases > Glycosidases, i.e. enzymes that hydrolyse O- and S-glycosyl compounds
Systematic name: hyaluronate 3-glycanohydrolase
Also called: hyaluronidase; glucuronoglucosaminoglycan hyaluronate lyase; orgelase

Reaction
Random hydrolysis of (1->3)-linkages between beta-D-glucuronate and N-acetyl-D-glucosamine residues in hyaluronate

Orthologs
hyaluronoglucuronidase (K28879)

History
EC 3.2.1.36 created 1965, modified 1980

References
LINKER A et al. The production of hyaluronate oligosaccharides by leech hyaluronidase and alkali. J Biol Chem 235:924-7 (1960) PMID:14417285
Meyer K et al. Hyaluronidases. In: Boyer PD, Lardy H, Myrback K (eds). The Enzymes. 2nd ed. Vol. 4. New York: Academic Press; 1960. p. 447-460.
